# CALCR
Organism: Homo sapiens
Identifier: P30988
Protein name: Calcitonin receptor

Regulation collected from pathway and interaction resources:
- CALCA (Calcitonin) activates CALCR [CellChatDB, CellPhoneDB, CellTalkDB, EMBRACE, Fantom5, Guide2Pharma, HINT, HPMR, ICELLNET, KEGG, Ramilowski2015, STRING, Wang, connectomeDB2020, iTALK, scConnect; PMID 10342886, 11023820, 11033437, 12565884, 14722252, 15692146, 2158663, 7588285, 9487987, 26125036, 35324283, 38603770, 1331173, 6148938]
- CALCA (Calcitonin gene-related peptide 1) activates CALCR [CellChatDB, CellPhoneDB, CellTalkDB, EMBRACE, Fantom5, Guide2Pharma, HINT, HPMR, ICELLNET, KEGG, Ramilowski2015, STRING, Wang, connectomeDB2020, iTALK, scConnect; PMID 10342886, 11023820, 11033437, 12565884, 14722252, 15692146, 2158663, 7588285, 9487987, 26125036, 35324283, 38603770, 1331173, 6148938]
- CALCB (Calcitonin gene-related peptide 2) activates CALCR [CellChatDB, CellPhoneDB, CellTalkDB, EMBRACE, Fantom5, Guide2Pharma, Ramilowski2015, Wang, connectomeDB2020, iTALK, scConnect; PMID 10342886, 11023820, 11033437, 12565884, 14722252, 15692146, 2158663, 7588285, 9487987]
- IAPP (Islet amyloid polypeptide) activates CALCR [CellChatDB, CellPhoneDB, CellTalkDB, Fantom5, Guide2Pharma, HINT, HPMR, Ramilowski2015, Wang, connectomeDB2020, iTALK, scConnect; PMID 10342886, 12529937, 9487987, 24169554, 37537379]
- ADM (Pro-adrenomedullin) activates CALCR [CellChatDB, CellTalkDB, EMBRACE, Fantom5, Guide2Pharma, Ramilowski2015, connectomeDB2020, iTALK, scConnect; PMID 12565884, 15692146, 10781016, 13]
- ADM2 (Protein ADM2) activates CALCR [CellTalkDB, Fantom5, Guide2Pharma, Ramilowski2015, connectomeDB2020, iTALK, scConnect; PMID 15692146, 21658025]
- CALM1 (Calmodulin-1) acts on CALCR [CellTalkDB, Fantom5, HPRD, iTALK; PMID 32196115, 15670850]
- APOB (Apolipoprotein B-100) acts on CALCR [CellTalkDB, EMBRACE, Fantom5, STRING, iTALK; PMID 32196115]
- MBL2 (Mannose-binding protein C) acts on CALCR [CellTalkDB, Fantom5, HPRD, Ramilowski2015, iTALK; PMID 11560994]
- NFATC1 (Nuclear factor of activated T-cells, cytoplasmic 1) induces transcription of CALCR [ExTRI, KEGG; PMID 17949830]
- Transcription factors without a cited paper, each regulates transcription of CALCR: CREB1 [HOCOMOCO, KEGG, DoRothEA confidence C]
- hsa-miR-29a-3p targets the mRNA of CALCR [miRTarBase; PMID 24085298]
- Binding partners, no direction known: FOS [KEGG]; GPRASP2 [HPRD, LMPID; PMID 15086532, 23441177]; RAMP1 [HINT, HPRD; PMID 35324283, 38603770, 10385705]; RAMP3 [HINT, HPRD; PMID 35324283, 37537379, 10385705]

Intercellular roles and location: cell surface, extracellular, intracellular, plasma membrane, receptor, transmembrane